MNXR155695: Dodecanoyl-CoA dehydrogenase

Reaction: Trans Dodec 2 enoyl CoA + FADH2 = FAD + Dodecanoyl CoA n C120CoA
Not balanced or not checked.

The same reaction in each source database:
- BiGG DDCOADm (Dodecanoyl-CoA dehydrogenase): Flavin adenine dinucleotide reduced + Trans Dodec 2 enoyl CoA C33H52N7O17P3S = Flavin adenine dinucleotide oxidized + Dodecanoyl CoA  n C120CoA  C33H54N7O17P3S
